Reaction: Vasotocin VT1 receptor + Isotocin <-> Receptor-ligand complex (SABIO-RK)

Gallus gallus: enzyme, Q9PTN7. Source: Molecular cloning and functional characterization of a vasotocin receptor subtype that is expressed in the shell gland and brain of the domestic chicken (PMID 10611061).
  Isotocin + Vasotocin VT1 receptor => Receptor-ligand complex; pH 7.4; Ki(Isotocin) 8.32e-08 ± 1.45e-08 M